Reaction: (S)-2-Hydroxyglutarate + Glutaconyl-1-CoA <-> (E)-Glutaconate + (S)-2-Hydroxyglutaryl-CoA (SABIO-RK)

Acidaminococcus fermentans: glutaconate CoA-transferase (EC 2.8.3.12), gctA (Q59111), gctB (Q59112), gctA (Q59111). Source: Glutaconate CoA-transferase from Acidaminococcus fermentans (PMID 6945182).
  - (S)-2-Hydroxyglutarate + Glutaconyl-1-CoA => (E)-Glutaconate + (S)-2-Hydroxyglutaryl-CoA; pH 7, 25 °C; Km((S)-2-Hydroxyglutarate) 0.014 M, concentration(Glutaconyl-1-CoA) 0.0001 M